Left side:
- obtusifolin: CHEBI:80880; formula C16H12O5, charge 0
- ATP [ATP(4−)]: CHEBI:30616; formula C10H12N5O13P3, charge -4; SMILES Nc1ncnc2c1ncn2[C@@H]1O[C@H](COP(=O)([O-])OP(=O)([O-])OP(=O)([O-])[O-])[C@@H](O)[C@H]1O
- H2O [water]: CHEBI:15377; formula H2O, charge 0; SMILES O
Right side:
- obtusifolin 2-O-phosphate [obtusifolin 2-O-phosphate(2-)]: CHEBI:747548; formula C16H11O8P, charge -2
- AMP [adenosine 5'-monophosphate(2−)]: CHEBI:456215; formula C10H12N5O7P, charge -2; SMILES Nc1ncnc2c1ncn2[C@@H]1O[C@H](COP(=O)([O-])[O-])[C@@H](O)[C@H]1O
- phosphate [hydrogenphosphate]: CHEBI:43474; formula HO4P, charge -2; SMILES O=P([O-])([O-])O
- 2 x H(+) [hydron]: CHEBI:15378; formula H, charge 1; SMILES [H+]
Status: approved, chemically balanced.

These participants make up RHEA:88051: obtusifolin + ATP + H2O = obtusifolin 2-O-phosphate + AMP + phosphate + 2 H(+)
Comment: Published in: Hsu, C., Tsai, H.Y., Chen, S.D., Chang, C.F. and Su, N.W. Molecular insights into a promiscuous dikinase catalyzing monophosphorylation of structurally diverse natural polyphenols. ACS Catalysis 15 (2025) 13179–13191. DOI:10.1021/acscatal.5c03147
